# 4-hydroxy-L-arginine cyclase
KEGG ortholog K29191
Symbol: gntC
EC: 4.2.1.-

## Reactions catalysed
  (2S,4S)-4-Hydroxy-L-arginine <=> L-Enduracididine + H2O (R13740)

## Pathways
  Biosynthesis of various other secondary metabolites (map00997)
  Metabolic pathways (map01100)
  Biosynthesis of secondary metabolites (map01110)

## Modules
  Guanitoxin biosynthesis, arginine => guanitoxin (M01067)

## Cross-references
  COG: COG0436

## References
  Lima ST et al. Biosynthesis of Guanitoxin Enables Global Environmental Detection in Freshwater Cyanobacteria. J Am Chem Soc 144:9372-9379 (2022) PMID:35583956
